Text mining of the figure suggests these Homo sapiens genes: SHH, GRP, GRPR, SMO, RHO

Caption: Bombesin activates GRPR receptor that is linked to Gαq and Gα12/13 proteins. Gαq and Gα12/13signaling involves Rho, that stimulates a variety of transcription factors, such as NFkB. Activation of NFkB increases production of Shh, which in turn activates Gli through Ptch and Smo membrane receptors on the same cell (autocrine signaling) or neighbouring cells (paracrine signaling).
Paper: Cross talk between the bombesin neuropeptide receptor and Sonic hedgehog pathways in small cell lung carcinoma. Maria Domenica Castellone, et al. Oncogene. 2015 Mar 26;34(13):1679-1687. PMC4539617, F6
Pathway figure: Cross talk between the bombesin neuropeptide receptor and Sonic hedgehog pathways in small cell lung carcinoma
